# mmu-miR-455-5p

Organism: Mus musculus
Source: miRTarBase
Content: experimentally tested microRNA to target interactions; genes are those of the organism named

Repressed targets with strong evidence (1):
- Calr (calreticulin): Western blot; PMID 25695617
